Organism: Homo sapiens
Modification: phosphorylation

Substrates and sites (the sources may list a subunit or partner of the modifying enzyme):
- ADAM17: Thr735 [PhosphoSite, SIGNOR, dbPTM, phosphoELM; PMID 20188673, 12058067]
- AGO2: Ser387 [PhosphoSite]
- AIMP2: Ser156 [PhosphoSite]
- AKT2: Ser474 [SIGNOR; PMID 12181443]
- AR: Ser651 [HPRD, NCI-PID, PhosphoSite, RLIMS-P, Sparser, phosphoELM; PMID 16282370, 21820033, 24424504]
- ATF2: Thr51 [KEA; PMID 10777545, 17081983, 7535770]; Thr53 [KEA, phosphoELM; PMID 11896587, 11971971, 17081983]; Thr69 [BEL-Large-Corpus, HPRD, KEA, NCI-PID, PhosphoNetworks, PhosphoSite, Reactome, SIGNOR, dbPTM, phosphoELM; PMID 12110590, 18669648, 18767875, 19413330, 19651622, 20068231, 7535770, 10777545, 12788955, 17081983, 7737129, 10085140, 10903740, 11566021, 15212693, 15304344, 17079470, 17258390, 19647037, 7737130, 7839144, 19690332, 9430721]; Thr71 [HPRD, KEA, NCI-PID, PhosphoNetworks, PhosphoSite, Reactome, SIGNOR, phosphoELM; PMID 12110590, 18669648, 18767875, 19413330, 19651622, 20068231, 7535770, 11896587, 11971971, 17081983, 602896, 7737129, 10085140, 10777545, 10903740, 11566021, 15304344, 17079470, 17258390, 7737130, 7839144]; Ser90 [HPRD, KEA, PhosphoSite, SIGNOR; PMID 10085140, 11259586, 19413330]
- ATF6: Thr166 [PhosphoSite, SIGNOR; PMID 25135476]
- BACE1: Ser83 [PhosphoSite]
- BAD: Ser75 [KEA; PMID 10521512, 10837486, 10880354, 12897128, 15037618, 15226424, 15972258, 16403219, 9381178]
- BAZ1B: Ser158 [HPRD, PhosphoSite, SIGNOR, phosphoELM; PMID 19776015]
- BCL2: Thr56 [HPRD, PhosphoSite, SIGNOR, Sparser, phosphoELM; PMID 16714293, 29050237]; Ser87 [HPRD, PhosphoSite, SIGNOR, Sparser, phosphoELM; PMID 19336399, 29050237]
- BCL2L1: Ser62 [PhosphoSite, REACH, phosphoELM; PMID 27398719, 28481930, 33498615]
- BCL2L11: Ser69 [KEA, SIGNOR; PMID 17570479, 15486195]
- BTG2: Ser149 [dbPTM; PMID 15788397]
- BUB3: Ser211 [PhosphoSite]
- CASP3: Ser150 [KEA, PhosphoSite, SIGNOR, phosphoELM; PMID 14970175]
- CASP8: Ser347 [KEA, PhosphoSite, SIGNOR, phosphoELM; PMID 14970175]; Ser406 [PhosphoSite, phosphoELM]
- CBX4: Thr497 [PhosphoSite]
- CCND2: Thr280 [KEA, PhosphoSite; PMID 17486076]
- CCND3: Thr283 [KEA; PMID 15326477]
- CDC25B: Ser249 [KEA; PMID 16851915]; Ser323 [KEA, PhosphoSite, REACH, dbPTM, phosphoELM; PMID 15629715, 24885567, 11333986, 12400006]; Ser375 [dbPTM; PMID 11333986]
- CDC25C: Ser216 [HPRD, KEA, PhosphoSite, SIGNOR, phosphoELM; PMID 10557092, 11333986, 11551930, 20068231, 9278512, 9543386, 10681541, 10744722, 12941695, 15150265, 15629715, 15791647, 9278511, 9836640]
- CDKN1A: Thr57 [HPRD, PhosphoSite, phosphoELM]; Ser98 [PhosphoSite]; Ser130 [BEL-Large-Corpus, HPRD, PhosphoSite, RLIMS-P, SIGNOR, phosphoELM; PMID 12058028]
- CDKN2D: Ser66 [PhosphoSite]
- CDT1: Ser391 [PhosphoSite]; Thr402 [PhosphoSite]; Thr406 [PhosphoSite]; Ser411 [PhosphoSite]; Ser491 [PhosphoSite]
- CDX2: Ser283 [HPRD, KEA, PhosphoSite, SIGNOR; PMID 16027724]; Ser287 [HPRD, KEA, SIGNOR; PMID 16027724]; Ser291 [HPRD, KEA, PhosphoSite, SIGNOR; PMID 16027724]; Ser295 [HPRD, KEA, PhosphoSite, SIGNOR; PMID 16027724]
- CORO1B: Ser2 [PhosphoSite, RLIMS-P; PMID 27592029]
- CREB1: Ser133 [KEA; PMID 11018520, 11160957, 11175347, 11698596, 11909979, 11969286, 12235136, 12356771, 15733869, 7958915, 8688081, 8887554, 9528766, 9687510, 9829964]
- CRYAB: Ser59 [HPRD, PhosphoSite, phosphoELM]
- DDIT3: Ser79 [HPRD, KEA, PhosphoSite, SIGNOR; PMID 8650547]; Ser82 [HPRD, KEA, PhosphoSite, SIGNOR; PMID 17570479, 8650547]; Ser102 [HPRD, PhosphoSite, phosphoELM]; Ser105 [HPRD, PhosphoSite, phosphoELM]
- DDX5: Thr446 [PhosphoSite]; Thr564 [PhosphoSite]
- DLX5: Ser34 [SIGNOR; PMID 18056716]
- DROSHA: Ser221 [PhosphoSite]; Ser255 [PhosphoSite]; Thr274 [PhosphoSite]; Ser300 [PhosphoSite]; Ser355 [PhosphoSite]
- EEA1: Thr1392 [HPRD, KEA, PhosphoSite, RLIMS-P, SIGNOR, Sparser; PMID 16138080]
- EEF2K: Ser396 [HPRD, KEA, PhosphoSite, SIGNOR, phosphoELM; PMID 12171600, 14709557]
- EGFR: Thr693 [HPRD, PhosphoSite, phosphoELM]; Ser1039 [HPRD, PhosphoSite, phosphoELM]; Thr1041 [HPRD, PhosphoSite, phosphoELM]
- EIF2AK2: Thr451 [HPRD, PhosphoSite, phosphoELM]
- EIF2S1: Ser52 [HPRD, PhosphoSite, phosphoELM]
- EIF4EBP1: Thr36 [KEA; PMID 11691836]; Thr37 [HPRD, KEA, PhosphoSite, SIGNOR, phosphoELM; PMID 11777913, 18669648, 19413330, 19651622, 19664995, 20068231, 10364159, 10405182, 10779345, 10942774, 11691836, 12370290, 12665511, 9092573, 9405468, 9465032]; Thr45 [KEA; PMID 11691836, 17043358]; Thr46 [HPRD, KEA, PhosphoSite, SIGNOR, phosphoELM; PMID 11777913, 18669648, 19413330, 19651622, 19664995, 20068231, 10364159, 10405182, 10779345, 10942774, 11691836, 12370290, 12665511, 9092573, 9405468, 9465032]; Ser65 [HPRD, KEA, PhosphoSite, SIGNOR, phosphoELM; PMID 11777913, 17287340, 18669648, 18767875, 19651622, 19664995, 20068231, 10942774, 11691836, 12105188, 12912989, 17081983, 8083223, 9092573, 9405468]
- ELAVL1: Ser88 [PhosphoSite]; Thr118 [PhosphoSite, SIGNOR; PMID 19528229]
- ELK1: Ser383 [BEL-Large-Corpus, HPRD, KEA, PhosphoNetworks, PhosphoSite, SIGNOR, phosphoELM; PMID 11145955, 11309409, 12665513, 12947314, 15782123, 17570479, 8262053, 8548291, 8887554, 9130707, 15212693, 20727996]; Ser389 [BEL-Large-Corpus, HPRD, KEA, PhosphoNetworks, PhosphoSite, SIGNOR, phosphoELM; PMID 11145955, 17570479, 8262053, 8548291, 9130707, 15212693]
- ELK3: Ser357 [KEA, SIGNOR; PMID 17570479, 9130707]; Ser363 [HPRD, KEA, SIGNOR, phosphoELM; PMID 11042694, 9130707]
- ELK4: Ser381 [NCI-PID, PhosphoSite; PMID 9130707]; Ser387 [NCI-PID, PhosphoSite; PMID 9130707]
- EPS15: Ser796 [HPRD, PhosphoSite, SIGNOR, phosphoELM; PMID 24269888]
- ESR1: Ser118 [HPRD, PhosphoNetworks, PhosphoSite, SIGNOR, phosphoELM; PMID 15879307]; Ser294 [PhosphoSite, RLIMS-P; PMID 22431515]; Thr311 [HPRD, KEA, NCI-PID, PhosphoSite, SIGNOR, phosphoELM; PMID 12138194]
- ETV6: Ser22 [HPRD, PhosphoSite, phosphoELM]; Ser257 [PhosphoSite, dbPTM, phosphoELM; PMID 12435397]
- EWSR1: Thr79 [PhosphoSite, SIGNOR; PMID 19076070]
- EZH2: Thr367 [PhosphoSite, SIGNOR, Sparser; PMID 27494834, 28067271, 30022044]
- F3: Ser285 [HPRD, PhosphoSite, phosphoELM]; Ser290 [HPRD, PhosphoSite, SIGNOR, phosphoELM; PMID 23195225]
- FGFR1: Ser777 [KEA, PhosphoSite, RLIMS-P, SIGNOR, Sparser; PMID 18411303, 20626350]; Ser808 [PhosphoSite]
- FH: Thr90 [PhosphoSite]
- FOXC1: Ser241 [PhosphoSite, SIGNOR; PMID 31650548]; Ser272 [PhosphoSite, SIGNOR; PMID 31650548]
- FOXC2: Ser367 [PhosphoSite]
- FOXO3: Ser7 [HPRD, PhosphoSite, SIGNOR, Sparser; PMID 22128155, 27532863]; Ser12 [HPRD, PhosphoSite]; Ser294 [PhosphoSite]; Ser344 [PhosphoSite]; Ser425 [PhosphoSite]
- FPR1: Ser342 [PhosphoSite]
- GATA2: Ser192 [PhosphoSite]
- GJA1: Ser279 [HPRD, PhosphoSite, phosphoELM]; Ser282 [HPRD, PhosphoSite, phosphoELM]
- GLI1: Ser937 [SIGNOR; PMID 38307877]; Ser982 [SIGNOR; PMID 38307877]
- GRHL3: Thr454 [PhosphoSite, Sparser; PMID 29702134]
- GSK3B: Thr43 [PhosphoSite]; Ser389 [PhosphoSite, SIGNOR; PMID 17726008, 18451303]; Thr390 [PhosphoSite]
- H3-3B: Ser29 [KEA; PMID 11278789, 12917630]
- H3C3: Ser11 [SIGNOR; PMID 20626350]
- HBP1: Ser402 [PhosphoSite, SIGNOR; PMID 14612426]
- HNF4A: Ser145 [KEA; PMID 16351573]; Ser167 [HPRD, KEA, PhosphoSite, phosphoELM; PMID 16351573]
- HSF1: Ser303 [KEA, PhosphoSite; PMID 17570479]; Ser307 [KEA, PhosphoSite; PMID 17570479]; Ser326 [PhosphoSite]
- HSPB1: Ser176 [PhosphoSite]
- HTRA2: Ser142 [PhosphoSite]
- IFNAR1: Ser532 [PhosphoSite, Sparser; PMID 21695243]
- ISL1: Ser269 [PhosphoSite]
- JDP2: Thr148 [HPRD, KEA, PhosphoNetworks, PhosphoSite, SIGNOR; PMID 11602244, 12225289]; Thr159 [HPRD, PhosphoSite, phosphoELM]
- JUNB: Ser79 [KEA, PhosphoSite, SIGNOR, phosphoELM; PMID 15308641]; Thr102 [HPRD, KEA, PhosphoNetworks, PhosphoSite, phosphoELM; PMID 18669648, 20068231, 8917518, 9889198]; Thr104 [HPRD, KEA, PhosphoNetworks, PhosphoSite, phosphoELM; PMID 18669648, 20068231, 8917518, 9889198]
- KARS1: Ser49 [PhosphoSite]; Thr52 [PhosphoSite]
- KAT5: Thr106 [PhosphoSite]; Thr158 [PhosphoSite, SIGNOR, Sparser; PMID 25544752]
- KCNB1: Ser800 [PhosphoSite]; Ser805 [PhosphoSite]
- KCNQ2: Ser427 [PhosphoSite]; Ser436 [PhosphoSite]
- KHDRBS1: Ser58 [HPRD, KEA, PhosphoNetworks, PhosphoSite, phosphoELM; PMID 12478298]; Thr84 [HPRD, KEA, PhosphoNetworks, PhosphoSite, phosphoELM; PMID 12478298, 17570479]
- KHSRP: Thr692 [PhosphoSite, REACH, Reactome, SIGNOR, Sparser; PMID 16364914, 26708421]
- KRT8: Ser74 [BEL-Large-Corpus, HPRD, KEA, PhosphoNetworks, PhosphoSite, SIGNOR, phosphoELM; PMID 11781324, 11788583, 18691976, 19007248, 9211903, 15972820, 15212693]; Ser102 [HPRD, PhosphoSite, phosphoELM]
- LAMP2: Thr211 [PhosphoSite]; Thr213 [PhosphoSite]
- LIMK1: Ser310 [HPRD, PhosphoSite, phosphoELM]
- MAFA: Ser14 [HPRD, KEA, PhosphoSite; PMID 11416124]; Thr57 [PhosphoSite]; Thr134 [PhosphoSite]
- MAOA: Ser209 [PhosphoSite]
- MAP4: Ser696 [PhosphoSite]; Ser787 [PhosphoSite]
- MAPKAPK2: Thr25 [HPRD, KEA, PhosphoNetworks, PhosphoSite, SIGNOR, phosphoELM; PMID 8846784]; Thr206 [HPRD, KEA, PhosphoSite, SIGNOR; PMID 7592979]; Thr222 [HPRD, KEA, PhosphoNetworks, PhosphoSite, RLIMS-P, Reactome, SIGNOR, dbPTM, phosphoELM; PMID 18669648, 7592979, 8846784, 14499342, 27898710]; Ser272 [BEL-Large-Corpus, HPRD, KEA, PhosphoNetworks, PhosphoSite, Reactome, SIGNOR, dbPTM, phosphoELM; PMID 8846784, 14499342]; Thr317 [HPRD, KEA, PhosphoSite, SIGNOR; PMID 7592979]; Thr334 [HPRD, KEA, PhosphoNetworks, PhosphoSite, Reactome, SIGNOR, dbPTM, phosphoELM; PMID 7592979, 8846784, 16456544, 14499342]
- MAPKAPK5: Thr182 [HPRD, KEA, NCI-PID, PhosphoNetworks, PhosphoSite, SIGNOR, phosphoELM; PMID 18669648, 9628874]
- MAX: Ser40 [KEA; PMID 7479834]; Ser49 [HPRD, KEA; PMID 7479834]; Ser135 [HPRD, KEA; PMID 11535131, 18452278, 19651622, 7479834]; Ser144 [HPRD, KEA, PhosphoSite; PMID 11535131, 18452278, 19651622, 7479834]
- MDM4: Ser314 [PhosphoSite]
- MEF2A: Ser98 [HPRD, PhosphoNetworks, PhosphoSite, phosphoELM]; Thr108 [HPRD, PhosphoNetworks, PhosphoSite, phosphoELM]; Ser192 [PhosphoNetworks, PhosphoSite]; Ser223 [PhosphoNetworks, PhosphoSite]; Ser255 [PhosphoNetworks, dbPTM; PMID 12586839, 18669648]; Thr304 [HPRD, PhosphoNetworks, PhosphoSite, phosphoELM; PMID 10849446, 9858528]; Thr311 [HPRD, PhosphoNetworks, PhosphoSite, phosphoELM; PMID 10849446, 9858528]; Thr312 [HPRD, KEA, NCI-PID, PhosphoSite, Reactome, SIGNOR, dbPTM, phosphoELM; PMID 10849446, 9858528, 10330143, 12586839, 17785444]; Thr319 [BEL-Large-Corpus, KEA, NCI-PID, PhosphoSite, Reactome, SIGNOR, dbPTM, phosphoELM; PMID 10849446, 9858528, 10330143, 12586839]; Ser400 [HPRD, PhosphoNetworks, PhosphoSite, phosphoELM]; Ser408 [BEL-Large-Corpus, KEA, PhosphoSite, SIGNOR, phosphoELM; PMID 12586839, 12691662, 15212693]; Ser445 [HPRD, PhosphoNetworks, phosphoELM; PMID 9858528]; Ser453 [BEL-Large-Corpus, KEA, SIGNOR, phosphoELM; PMID 17570479, 9858528, 12586839]; Ser471 [PhosphoNetworks, PhosphoSite]; Ser479 [PhosphoSite]; Ser486 [PhosphoSite]; Ser494 [PhosphoSite]
- MEF2C: Thr293 [HPRD, KEA, NCI-PID, PhosphoNetworks, PhosphoSite, Reactome, SIGNOR, dbPTM, phosphoELM; PMID 10805738, 9069290, 9858528, 9384584]; Thr300 [HPRD, KEA, NCI-PID, PhosphoNetworks, PhosphoSite, Reactome, SIGNOR, dbPTM, phosphoELM; PMID 9069290, 9858528, 9384584]; Thr303 [HPRD, PhosphoSite, phosphoELM]; Thr310 [HPRD, PhosphoSite, phosphoELM]; Ser387 [HPRD, KEA, PhosphoSite, SIGNOR; PMID 9069290, 9384584, 9858528]; Ser397 [HPRD, phosphoELM]; Ser429 [PhosphoSite]
- MKNK1: Thr209 [PhosphoSite]; Thr214 [PhosphoSite]; Thr250 [HPRD, KEA, PhosphoSite, SIGNOR; PMID 10022874, 9155017]; Thr255 [HPRD, KEA, PhosphoSite, SIGNOR; PMID 10022874, 9155017]
- MKNK2: Thr244 [KEA; PMID 17570479, 9155017]; Thr249 [KEA; PMID 17570479, 9155017]; Thr379 [KEA; PMID 9155017]
- MRTFA: Ser312 [PhosphoSite]; Ser333 [PhosphoSite]
- MYLK: Ser947 [PhosphoSite]; Thr978 [PhosphoSite]
- NCF1: Ser345 [KEA, PhosphoNetworks, PhosphoSite, Reactome, phosphoELM; PMID 15629715, 17570479, 7520867, 8089108, 8626435, 94375440]; Ser348 [KEA, PhosphoNetworks, PhosphoSite, phosphoELM; PMID 11485312, 11535139, 15629715, 17570479, 8089108, 8626435]
- NCOA3: Ser505 [HPRD, KEA, PhosphoSite, SIGNOR, phosphoELM; PMID 15383283, 16135815, 16456540]; Ser543 [HPRD, KEA, PhosphoSite, SIGNOR, phosphoELM; PMID 15383283, 16135815, 16456540]; Ser860 [HPRD, KEA, NCI-PID, PhosphoSite, SIGNOR, phosphoELM; PMID 15383283, 16135815, 16456540, 20068231]; Ser867 [HPRD, KEA, PhosphoSite, SIGNOR, phosphoELM; PMID 15383283, 16135815, 16456540, 16964243, 18669648, 19413330, 20068231, 15302935]
- NFATC1: Ser159 [PhosphoSite]; Ser172 [PhosphoSite, SIGNOR; PMID 10652349]
- NFATC4: Ser168 [HPRD, KEA, PhosphoNetworks, PhosphoSite, SIGNOR, dbPTM, phosphoELM; PMID 11997522, 18347059]; Ser170 [HPRD, KEA, PhosphoSite, SIGNOR, dbPTM, phosphoELM; PMID 11997522, 18347059]; Ser231 [HPRD, PhosphoSite, phosphoELM]; Ser233 [HPRD, PhosphoSite, phosphoELM]
- NOXA1: Ser239 [PhosphoSite]; Ser282 [PhosphoSite, phosphoELM]
- NR3C1: Ser134 [PhosphoSite]; Ser203 [KEA, PhosphoSite; PMID 17570479]; Ser211 [HPRD, KEA, NCI-PID, PhosphoSite, SIGNOR, phosphoELM; PMID 17570479, 15817653, 20660302]; Ser226 [HPRD, KEA, PhosphoSite, phosphoELM; PMID 17570479]
- PAK6: Ser165 [KEA, PhosphoNetworks, PhosphoSite, SIGNOR, phosphoELM; PMID 15550393]
- PDX1: Ser61 [PhosphoSite]; Ser66 [PhosphoSite]
- PIAS2: Ser113 [SIGNOR; PMID 16713578]; Ser116 [SIGNOR; PMID 16713578]
- PIP4K2B: Ser326 [HPRD, KEA, PhosphoSite, SIGNOR, phosphoELM; PMID 16949365]
- PLA2G4A: Ser505 [HPRD, KEA, PhosphoSite, Reactome, SIGNOR, phosphoELM; PMID 10978317, 20068231, 8636128, 9468497, 8910365]
- POU3F2: Ser91 [PhosphoSite]; Ser96 [PhosphoSite]; Thr440 [PhosphoSite]
- PPARGC1A: Thr263 [BEL-Large-Corpus, HPRD, KEA, NCI-PID, PhosphoNetworks, PhosphoSite, Reactome, SIGNOR, phosphoELM; PMID 11741533, 17570479]; Ser266 [BEL-Large-Corpus, HPRD, KEA, NCI-PID, PhosphoNetworks, PhosphoSite, Reactome, SIGNOR, phosphoELM; PMID 11741533, 17570479]; Thr299 [BEL-Large-Corpus, HPRD, KEA, NCI-PID, PhosphoNetworks, PhosphoSite, Reactome, SIGNOR, phosphoELM; PMID 11741533, 17570479]
- PRKCE: Ser350 [HPRD, PhosphoSite]
- PSMD1: Thr273 [KEA, PhosphoSite; PMID 17570479]
- PTPN7: Thr66 [HPRD, KEA, PhosphoSite, SIGNOR; PMID 10206983, 18088087]; Ser93 [HPRD, KEA, PhosphoSite, SIGNOR; PMID 10206983, 10559944]; Thr105 [HPRD, KEA; PMID 10206983, 18088087]; Ser132 [KEA; PMID 10206983]; Thr171 [HPRD, PhosphoSite, phosphoELM]; Ser198 [HPRD, PhosphoSite, phosphoELM]
- PXN: Ser85 [HPRD, PhosphoSite, SIGNOR, phosphoELM; PMID 14970194]
- RB1: Ser249 [KEA, PhosphoSite; PMID 17570479]; Thr252 [KEA, PhosphoSite; PMID 17570479]; Ser567 [HPRD, PhosphoSite, SIGNOR; PMID 20871633]; Ser838 [PhosphoSite]; Thr841 [PhosphoSite]
- RBM17: Thr71 [PhosphoSite]; Ser222 [PhosphoSite]
- RBPJ: Thr339 [PhosphoSite, SIGNOR; PMID 22302987]
- RBSN: Ser215 [HPRD, KEA, PhosphoSite, SIGNOR, Sparser, phosphoELM; PMID 16138080, 20068231]
- RELA: Ser536 [BEL-Large-Corpus, KEA; PMID 10521409, 12767944, 12842894, 15128824, 15485852, 15489227, 15849198, 15212693]
- RPS27: Ser27 [HPRD, PhosphoSite]
- RPS6KA4: Ser196 [HPRD, KEA, PhosphoSite, SIGNOR, phosphoELM; PMID 10806207]; Ser343 [HPRD, KEA, PhosphoNetworks, PhosphoSite, SIGNOR, phosphoELM; PMID 10806207, 18691976, 19651622, 20068231, 17570479]; Ser347 [HPRD, KEA, PhosphoNetworks, PhosphoSite, SIGNOR, phosphoELM; PMID 10806207, 16964243, 18691976, 19651622, 20068231, 17570479]; Ser360 [HPRD, KEA, PhosphoSite, SIGNOR, phosphoELM; PMID 10806207]; Thr562 [HPRD, KEA; PMID 10806207]; Thr568 [HPRD, KEA, PhosphoSite, SIGNOR, phosphoELM; PMID 10806207, 17570479]
- RPS6KA5: Ser360 [BEL-Large-Corpus, KEA, PhosphoNetworks, PhosphoSite, Reactome, SIGNOR, phosphoELM; PMID 11994045, 15568999]; Ser376 [HPRD, KEA, PhosphoSite, Reactome, SIGNOR, phosphoELM; PMID 11994045, 19651622, 20068231, 14578350, 15302935, 15568999, 15684425]; Thr581 [BEL-Large-Corpus, HPRD, KEA, PhosphoNetworks, PhosphoSite, Reactome, SIGNOR, phosphoELM; PMID 11994045, 14578350, 15568999]; Thr700 [KEA, RLIMS-P; PMID 17117922]
- S100A9: Thr113 [HPRD, PhosphoSite, phosphoELM]
- SHC1: Ser54 [PhosphoSite, phosphoELM]; Thr386 [PhosphoSite, phosphoELM]
- SKP2: Ser64 [PhosphoSite]
- SLC6A2: Thr30 [PhosphoSite]
- SLC6A4: Thr616 [PhosphoSite, phosphoELM]
- SLC9A1: Thr718 [HPRD, KEA, NCI-PID, PhosphoSite, SIGNOR, phosphoELM; PMID 11604491, 9776729]; Ser723 [HPRD, KEA, NCI-PID, PhosphoNetworks, PhosphoSite, SIGNOR, phosphoELM; PMID 11604491, 18669648, 20068231, 9776729]; Ser726 [HPRD, KEA, NCI-PID, PhosphoNetworks, PhosphoSite, SIGNOR, phosphoELM; PMID 11604491, 18669648, 20068231, 18701649, 9776729]; Ser729 [HPRD, KEA, NCI-PID, PhosphoSite, SIGNOR, phosphoELM; PMID 11604491, 18669648, 20068231, 18701649, 9776729]
- SMAD3: Ser204 [SIGNOR; PMID 15520018]; Ser208 [HPRD, KEA, PhosphoSite, SIGNOR, phosphoELM; PMID 14512875, 10197981, 15241418, 15520018, 16156666]; Ser213 [HPRD, KEA, PhosphoSite, phosphoELM; PMID 14512875, 10197981, 15241418, 15520018]
- SMAD9: Thr136 [PhosphoSite]
- SNAI1: Ser107 [PhosphoSite]
- SNX27: Ser51 [PhosphoSite, SIGNOR; PMID 33605979]
- SOX9: Ser211 [PhosphoSite]
- SREBF1: Ser39 [PhosphoSite]; Ser63 [PhosphoSite]; Thr402 [PhosphoSite]; Thr426 [PhosphoSite]
- STAT1: Ser727 [HPRD, NCI-PID, PhosphoSite, RLIMS-P, SIGNOR, dbPTM, phosphoELM; PMID 10201984, 17502367, 25950470, 15322115, 17897103, 18669648, 18691976, 19690332, 7543024]
- STAT3: Ser727 [HPRD, KEA, NCI-PID, PhosphoSite, REACH, SIGNOR, phosphoELM; PMID 17570479, 10201984, 17502367, 18691976, 33809036]
- STAT4: Ser721 [HPRD, KEA, NCI-PID, SIGNOR, phosphoELM; PMID 10961885, 10903740, 12213961, 17502367]
- TAB1: Ser423 [KEA, PhosphoSite, REACH, SIGNOR, Sparser, phosphoELM; PMID 14592977, 19393267, 24443058, 30135318]; Thr431 [KEA, PhosphoNetworks, PhosphoSite, REACH, SIGNOR, Sparser, phosphoELM; PMID 14592977, 19393267, 24443058]; Ser438 [KEA, PhosphoNetworks, PhosphoSite, REACH, SIGNOR, phosphoELM; PMID 14592977, 17570479]; Ser452 [PhosphoSite]; Ser453 [PhosphoSite]; Ser456 [PhosphoSite]; Ser457 [PhosphoSite]
- TAB3: Ser60 [PhosphoSite]; Thr404 [PhosphoSite]
- TCF3: Ser139 [Reactome, SIGNOR; PMID 15719023]
- TP53: Ser15 [HPRD, PhosphoSite, SIGNOR, phosphoELM; PMID 10581258, 10781582, 11258706]; Ser33 [HPRD, NCI-PID, PhosphoSite, RLIMS-P, SIGNOR, Sparser, phosphoELM; PMID 10581258, 11078726, 11258706, 11283254, 17535811, 22975381, 24818748, 25789565]; Ser46 [BEL-Large-Corpus, HPRD, NCI-PID, PhosphoSite, SIGNOR, phosphoELM; PMID 10581258, 15642743, 15657900, 17535811, 17906639]; Ser392 [HPRD, KEA, NCI-PID, PhosphoSite, SIGNOR, phosphoELM; PMID 10348343, 10747897, 10884347, 19413330, 1088347, 16083285, 16552184, 9315650, 10212189]
- TP53BP1: Thr1609 [SIGNOR; PMID 24703952]
- TP63: Ser66 [PhosphoSite]; Ser68 [PhosphoSite]; Ser301 [PhosphoSite]; Ser310 [SIGNOR; PMID 30301786]; Ser361 [PhosphoSite]
- TRIM9: Ser76 [PhosphoSite]; Ser80 [PhosphoSite]
- TWIST1: Ser68 [PhosphoSite, SIGNOR; PMID 21502402]
- TXNIP: Ser361 [PhosphoSite]
- USF1: Thr153 [NCI-PID, PhosphoSite, SIGNOR; PMID 11532965, 19389701]
- USP21: Ser538 [PhosphoSite, SIGNOR; PMID 28254948]
- ZAP70: Thr293 [PhosphoSite, SIGNOR; PMID 29440413]
- ZNHIT1: Thr103 [HPRD, KEA, PhosphoSite, SIGNOR, dbPTM; PMID 17380123]

Enzyme: MAPK14
Protein name: Mitogen-activated protein kinase 14